Organism: Salmonella dublin (strain CT_02021853)

Sub-pathway: NH(3) and pyruvate from D-alanine
Step 1 of 1: D-amino acid dehydrogenase, gene dadA (SeD_A1515), UniProt B5FTN1, EC 1.4.99.-
  a D-alpha-amino acid + A + H2O = a 2-oxocarboxylate + AH2 + NH4(+) [RHEA:18125]
  Cofactors: FAD
  Function: Oxidative deamination of D-amino acids.

Pathway: D-alanine degradation (amino-acid degradation) in Salmonella dublin (strain CT_02021853).
